MNXR152214: Murein lytic transglycosylase (murein4p4p) (periplasm)

Reaction: 2 N-Acetyl-D-glucosamine(anhydrous)N-Acetylmuramyl-tetrapeptide = Two linked disacharide tetrapeptide murein units (uncrosslinked, middle of chain)
Mass and charge balanced.
Compounds:
- N-Acetyl-D-glucosamine(anhydrous)N-Acetylmuramyl-tetrapeptide (MNXM739017; biggM:anhgm4p), C37H57N7O20, charge -2, SMILES CC(=O)NC1=COC(CO)C(OC2OC(CO)C(O)C(O)C2NC(C)=O)C1OC(C)C(=O)NC(C)C(=O)NC(CCC(=O)[O-])C(=O)NC(CCCC([NH3+])C(=O)[O-])C(=O)NC(C)C(=O)[O-]
- Two linked disacharide tetrapeptide murein units (uncrosslinked, middle of chain) (MNXM741019; biggM:murein4p4p), C74H114N14O40, charge -4, SMILES CC(=O)NC1=COC(CO)C(OC2OC(CO)C(OC3OC(CO)C(OC4OC(CO)C(O)C(O)C4NC(C)=O)C(OC(C)C(=O)NC(C)C(=O)NC(CCC(=O)[O-])C(=O)NC(CCCC([NH3+])C(=O)[O-])C(=O)NC(C)C(=O)[O-])C3NC(C)=O)C(O)C2NC(C)=O)C1OC(C)C(=O)NC(C)C(=O)NC(CCC(=O)[O-])C(=O)NC(CCCC([NH3+])C(=O)[O-])C(=O)NC(C)C(=O)[O-]

The same reaction in each source database:
- BiGG MLTGY1pp (Murein lytic transglycosylase (murein4p4p) (periplasm)): 2 N-Acetyl-D-glucosamine(anhydrous)N-Acetylmuramyl-tetrapeptide = Two linked disacharide tetrapeptide murein units (uncrosslinked, middle of chain)
